Organism: Homo sapiens
EC: 3.6.4.13
Specific function: Probable ATP-dependent RNA helicase.

## Associated metabolites
Adenosine triphosphate; Water; ADP; Phosphate

## Gene Ontology
Cellular component: nucleus
Molecular function: nucleic acid binding; ATP-dependent helicase activity; ATP binding

Protein: Probable ATP-dependent RNA helicase DDX27 (gene DDX27, UniProt Q96GQ7, HMDBP11669, locus 20q13.13); also called DEAD box protein 27